Organism: Salmonella gallinarum (strain 287/91 / NCTC 13346)

Sub-pathway: L-methionine from L-homocysteine (MetE route)
Step 1 of 1: 5-methyltetrahydropteroyltriglutamate--homocysteine methyltransferase, gene metE (SG3486), UniProt B5RFN3, EC 2.1.1.14
  5-methyltetrahydropteroyltri-L-glutamate + L-homocysteine = tetrahydropteroyltri-L-glutamate + L-methionine [RHEA:21196]
  Cofactors: Zn(2+)
  Evidence for the pathway: by sequence model

Sub-pathway: O-succinyl-L-homoserine from L-homoserine
Step 1 of 1: Homoserine O-succinyltransferase, gene metAS (SG4042), UniProt B5R7Q1, EC 2.3.1.46
  L-homoserine + succinyl-CoA = O-succinyl-L-homoserine + CoA [RHEA:22008]
  Location: Cytoplasm
  Evidence for the pathway: by sequence model

Pathway: L-methionine biosynthesis via de novo pathway (amino-acid biosynthesis) in Salmonella gallinarum (strain 287/91 / NCTC 13346).
